# YtrA regulon

Organism: Listeria monocytogenes EGD-e
Source: RegPrecise 3
Regulator type: Transcription factor
Size: 3 genes in 1 operons
Method: comparative genomics reconstruction; positions are relative to the first gene's start codon

Regulated operons:
Operon ytrA-ytrB-ytrC
  Site: TACTGTACTATAGTAACTAGTACAATT at -65 (score 6.8)
  ytrA (lmo2241): Transcriptional regulator, GntR family
  ytrB (lmo2240): ABC transporter, ATP-binding protein
  ytrC (lmo2239): ABC transporter permease protein

Biological process: Multidrug resistance; Multidrug efflux
Regulator family: GntR/Others
Regulator locus tag: lmo2241
Regulog: YtrA - Listeriaceae
